Regulon: PaaR2 regulon
Species: Deinococcus radiodurans R1
Database: RegPrecise 3
Biological process: Phenylacetic acid degradation
Effector: Phenylacetyl-CoA
Regulator family: TetR
Regulator locus tag: DR2376
Regulog: PaaR2 - Deinococcus-Thermus
Regulator type: Transcription factor
Regulation mode: repressor
Size: 17 genes in 10 operons
Method: comparative genomics reconstruction; positions are relative to the first gene's start codon

Regulated operons:
- bkdA1-bkdA2-DR0031-bkdB. Site: CTAACGCTCGTTAGCTAG at -49 (score 5.6). Genes: bkdA1 (DR0029): Branched-chain alpha-keto acid dehydrogenase, E1 component, alpha subunit (EC 1.2.4.4); bkdA2 (DR0030): Branched-chain alpha-keto acid dehydrogenase, E1 component, beta subunit (EC 1.2.4.4); DR0031: hypothetical protein; bkdB (DR0032): Dihydrolipoamide acyltransferase component of branched-chain alpha-keto acid dehydrogenase complex (EC 2.3.1.168).
- pccB-DR1543-bcd. Site: CTAACGGGCGTTTGTTAG at -31 (score 6.4). Genes: pccB (DR1542): Propionyl-CoA carboxylase (EC 6.4.1.3); DR1543: hypothetical protein; bcd (DR1544): Butyryl-CoA dehydrogenase (EC 1.3.8.1).
- acsA. Site: CTCACAAACGTTCGTTAG at -69 (score 5.6). Genes: acsA (DR0460): Acetyl-coenzyme A synthetase (EC 6.2.1.1).
- mcm2. Site: CGAACGCTCGTTCGGTTC at -55 (score 4.6). Genes: mcm2 (DR1084): Methylmalonyl-CoA mutase (EC 5.4.99.2).
- phbA. Site: CTAACGCTCGTTAGTCTC at -37 (score 4.8). Genes: phbA (DR1072): Acetyl-CoA acetyltransferase (EC 2.3.1.9).
- accB-accC. Site: CAAACGGGCGTTAGGTTG at -133 (score 5.7). Genes: accB (DR0118): Biotin carboxyl carrier protein of acetyl-CoA carboxylase; accC (DR0117): Biotin carboxylase of acetyl-CoA carboxylase (EC 6.3.4.14).
- paaR. Site: CAAACGCCCGTTTGGTTG at -68 (score 5.4). Genes: paaR (DR2376): Transcriptional regulator of phenylacetic acid degradation, TetR family.
- hmgcL-maoC. Site: CCAACAAACGTTCGTTTG at -32 (score 5.7). Genes: hmgcL (DR1240): Hydroxymethylglutaryl-CoA lyase (EC 4.1.3.4); maoC (DR1239): enoyl-CoA hydratase-like enzyme.
- mcm. Site: CAAACAAGCGTTTGTTTT at -11 (score 5.6). Genes: mcm (DR1189): Methylmalonyl-CoA mutase (EC 5.4.99.2).
- bcd2. Site: CTAACGCCCGTTTGGTAG at -27 (score 5.8). Genes: bcd2 (DR1255): Butyryl-CoA dehydrogenase (EC 1.3.99.2).
